MNXR206973: reaction in the MetaNetX namespace

Reaction: Na(+) [side 1] + thiamine [side 1] = Na(+) [side 2] + thiamine [side 2]
Mass and charge balanced. Transport between compartments.

The same reaction in each source database:
- VMH THMNasympp: Sodium [periplasm] + Thiamin [periplasm] => Sodium [cytosol] + Thiamin [cytosol]
